geranylgeranyl-bacteriochlorophyllide a reductase
Rhea reaction RHEA:41356

Enzyme classification: EC 1.3.1.111, geranylgeranyl-bacteriochlorophyllide a reductase
Equation: bacteriochlorophyll a + 3 NADP(+) = geranylgeranyl-bacteriochlorophyllide a + 3 NADPH + 3 H(+)
Left side:
- bacteriochlorophyll a [bacteriochlorophyll a(1−)]: CHEBI:61720; formula C55H73MgN4O6, charge -1; SMILES CC[C@H]1C2=Cc3c(C)c4c5n3[Mg-2]36n7c(c(C)c(C(C)=O)c7=CC(=[N+]23)[C@@H]1C)=CC1=[N+]6C(=C5[C-](C(=O)OC)C4=O)[C@@H](CCC(=O)OC/C=C(\C)CCC[C@H](C)CCC[C@H](C)CCCC(C)C)[C@@H]1C
- 3 x NADP(+) [NADP(3−)]: CHEBI:58349; formula C21H25N7O17P3, charge -3; SMILES NC(=O)c1ccc[n+]([C@@H]2O[C@H](COP(=O)([O-])OP(=O)([O-])OC[C@H]3O[C@@H](n4cnc5c(N)ncnc54)[C@H](OP(=O)([O-])[O-])[C@@H]3O)[C@@H](O)[C@H]2O)c1
Right side:
- geranylgeranyl-bacteriochlorophyllide a [geranylgeranyl bacteriochlorophyllide a(1−)]: CHEBI:90849; formula C55H67MgN4O6, charge -1; SMILES CC[C@H]1C2=Cc3c(C)c4c5n3[Mg-2]36n7c(c(C)c(C(C)=O)c7=CC(=[N+]23)[C@@H]1C)=CC1=[N+]6C(=C5[C-](C(=O)OC)C4=O)[C@@H](CCC(=O)OC/C=C(\C)CC/C=C(\C)CC/C=C(\C)CCC=C(C)C)[C@@H]1C
- 3 x NADPH [NADPH(4−)]: CHEBI:57783; formula C21H26N7O17P3, charge -4; SMILES NC(=O)C1=CN([C@@H]2O[C@H](COP(=O)([O-])OP(=O)([O-])OC[C@H]3O[C@@H](n4cnc5c(N)ncnc54)[C@H](OP(=O)([O-])[O-])[C@@H]3O)[C@@H](O)[C@H]2O)C=CC1
- 3 x H(+) [hydron]: CHEBI:15378; formula H, charge 1; SMILES [H+]
Reaction SMILES (left to right): CC[C@H]1/C2=C/C3=C(\C)C4=C5C(=C6[C@@H](CCC(=O)OC/C=C(\C)CCC[C@H](C)CCC[C@H](C)CCCC(C)C)[C@H](C)C7=[N+]6[Mg-2]6(N53)N3/C(=C\7)C(C)=C(C(C)=O)/C3=C/C(=[N+]26)[C@@H]1C)[C-](C(=O)OC)C4=O.NC(=O)C1=CC=C[N+]([C@@H]2O[C@H](COP(=O)([O-])OP(=O)([O-])OC[C@H]3O[C@@H](N4C=NC5=C4N=CN=C5N)[C@H](OP(=O)([O-])[O-])[C@@H]3O)[C@@H](O)[C@H]2O)=C1.NC(=O)C1=CC=C[N+]([C@@H]2O[C@H](COP(=O)([O-])OP(=O)([O-])OC[C@H]3O[C@@H](N4C=NC5=C4N=CN=C5N)[C@H](OP(=O)([O-])[O-])[C@@H]3O)[C@@H](O)[C@H]2O)=C1.NC(=O)C1=CC=C[N+]([C@@H]2O[C@H](COP(=O)([O-])OP(=O)([O-])OC[C@H]3O[C@@H](N4C=NC5=C4N=CN=C5N)[C@H](OP(=O)([O-])[O-])[C@@H]3O)[C@@H](O)[C@H]2O)=C1>>CC[C@H]1/C2=C/C3=C(\C)C4=C5C(=C6[C@@H](CCC(=O)OC/C=C(\C)CC/C=C(\C)CC/C=C(\C)CCC=C(C)C)[C@H](C)C7=[N+]6[Mg-2]6(N53)N3/C(=C\7)C(C)=C(C(C)=O)/C3=C/C(=[N+]26)[C@@H]1C)[C-](C(=O)OC)C4=O.NC(=O)C1=CN([C@@H]2O[C@H](COP(=O)([O-])OP(=O)([O-])OC[C@H]3O[C@@H](N4C=NC5=C4N=CN=C5N)[C@H](OP(=O)([O-])[O-])[C@@H]3O)[C@@H](O)[C@H]2O)C=CC1.NC(=O)C1=CN([C@@H]2O[C@H](COP(=O)([O-])OP(=O)([O-])OC[C@H]3O[C@@H](N4C=NC5=C4N=CN=C5N)[C@H](OP(=O)([O-])[O-])[C@@H]3O)[C@@H](O)[C@H]2O)C=CC1.NC(=O)C1=CN([C@@H]2O[C@H](COP(=O)([O-])OP(=O)([O-])OC[C@H]3O[C@@H](N4C=NC5=C4N=CN=C5N)[C@H](OP(=O)([O-])[O-])[C@@H]3O)[C@@H](O)[C@H]2O)C=CC1.[H+].[H+].[H+]
Status: approved, chemically balanced.
Cross-references: MetaCyc RXN-17426; KEGG R11226

Enzymes curated in Swiss-Prot (3 proteins, 3 organisms):
- Cereibacter sphaeroides (strain ATCC 17023 / DSM 158 / JCM 6121 / CCUG 31486 / LMG 2827 / NBRC 12203 / NCIMB 8253 / ATH 2.4.1.) (Rhodobacter sphaeroides): bchP, Geranylgeranyl-bacteriochlorophyllide a reductase (Q3J184; physiological direction right-to-left; experimental; PMID:10572128, PMID:11872709)
- Chlorobaculum tepidum (strain ATCC 49652 / DSM 12025 / NBRC 103806 / TLS) (Chlorobium tepidum): bchP, Geranylgeranyl-bacteriochlorophyllide a reductase (Q8KAB0; physiological direction right-to-left; by similarity)
- Rhodobacter capsulatus (strain ATCC BAA-309 / NBRC 16581 / SB1003): bchP, Geranylgeranyl-bacteriochlorophyllide a reductase (P26172; physiological direction right-to-left; curator inference; PMID:7947681)

Literature: PMID:10572128, PMID:18846281, PMID:11872709, PMID:7947681
